Relations of Homo sapiens CHST6 in Comparative Toxicogenomics Database, through Pathway Commons
Pathway Commons computed the links between genes from records about chemicals. Many just mean that two genes share a chemical or a treatment in the cited papers.

CHST6 controls consumption of keratan sulfate [PMID 12218059].
CHST6 has its expression controlled by NOG [PMID 27188386].
CHST6 is affected by 17beta-estradiol [PMID 17982697]; 2,3,7,8-tetrachlorodibenzodioxine [PMID 16704738]; Aflatoxin B2 alpha [PMID 30157460]; Arsenic Trioxide [PMID 15070760, 15761015]; N(alpha)-methyl-L-tryptophan [PMID 31054353]; N-nitrosodiethylamine [PMID 21527772]; Resveratrol [PMID 23557933]; S-(1,2-dichlorovinyl)-L-cysteine [PMID 35811015]; Selenium [PMID 19244175]; Vitamin E [PMID 19244175]; aflatoxin B1 [PMID 21641981]; aldehyde [PMID 25014914]; amiodarone [PMID 19774075]; benzo[a]pyrene [PMID 22316170, 27901495, 30157460]; bisphenol A [PMID 27685785, 31715268]; butanal [PMID 26079696]; copper(II) sulfate [PMID 19549813]; cyclosporin A [PMID 27989131]; dexamethasone [PMID 25047013]; dioxygen [PMID 26516004]; dorsomorphin [PMID 27188386]; isotretinoin [PMID 20436886]; lead(0) [PMID 28903495]; lipopolysaccharide [PMID 35811015]; paracetamol [PMID 22230336].
CHST6 is affected by parathion [PMID 17982697]; pentanal [PMID 26079696]; phenylmercury acetate [PMID 26272509, 27188386]; propanal [PMID 26079696]; silicon dioxide [PMID 25895662]; sunitinib [PMID 31533062]; trichostatin A [PMID 24935251]; valproic acid [PMID 26272509, 27188386, 28001369, 29154799].